Possible mechanisms of action of targeted polyIC
My journey from tyrosine phosphorylation inhibitors to targeted immune therapy as strategies to combat cancer. Alexander Levitzki, et al. Proc Natl Acad Sci U S A. 2019 Jun 11;116(24):11579-11586. PMC6575164, F3

Possible mechanisms of action of targeted polyIC. Targeted polyIC is internalized upon activation of the targeted receptor, which is overexpressed on the tumor cells. The double-stranded polyIC is expected to activate TLR3, which is mainly found in endosomes. TLR3, via its adaptor Toll/IL-1 receptor domain-containing adaptor inducing IFN-β (TRIF), induces the phosphorylation of IFN Regulating Factor 3 (IRF3) and its translocation into the nucleus, as well as the phosphorylation of IKK and nuclear translocation of NFκB. IRF3 and NF-κB activate transcription of IFN-α, IFN-β, and proinflammatory cytokines such as TNF-α. Furthermore, upon endosomal release, polyIC can activate the cytoplasmic dsRNA receptors, PKR, MDA-5, and RIG-1. PKR and TLR3 also activate the MAPK pathway, resulting in activation of AP-1 and apoptosis. PKR directly phosphorylates eIF2-α, arresting protein synthesis. IFN production leads to further feedback activation of the “antiviral” response. Thus, polyIC induces the production of type I IFNs and inflammatory cytokines, leading to apoptosis and immune recruitment by multiple pathways.

Possible Homo sapiens genes, matched automatically to the figure's text: MAVS, TLR3, EIF2A, TRAF3, IRF3, TBK1
